Reactions and enzymes of one metabolic pathway
- formylmethanofuran dehydrogenase (EC 1.2.7.12): CO2 + methanofuran + reduced ferredoxin = formylmethanofuran + H2O + oxidized ferredoxin
   note: natural substrates, generic, protein
   ids: KEGG R03015; MetaCyc FORMYLMETHANOFURAN-DEHYDROGENASE-RXN; BRENDA BR1152,BS413330,BS438336
- methylenetetrahydromethanopterin dehydrogenase (EC 1.5.98.1): 5,10-methylenetetrahydromethanopterin + oxidized coenzyme F420 + H+ = 5,10-methenyltetrahydromethanopterin + reduced coenzyme F420
   note: natural substrates, generic, protein
   ids: KEGG R04456; MetaCyc 1.5.99.9-RXN; BRENDA BR1328
- 5,10-methylenetetrahydromethanopterin reductase (EC 1.5.98.2): 5-methyltetrahydromethanopterin + oxidized coenzyme F420 = 5,10-methylenetetrahydromethanopterin + reduced coenzyme F420
   note: natural substrates
   ids: KEGG R04464; MetaCyc METHELENE-THMPT-OXI-RXN; SABIO-RK 4147; BRENDA BR29453
- methenyltetrahydromethanopterin cyclohydrolase (EC 3.5.4.27): 5,10-methenyl-5,6,7,8-tetrahydromethanopterin + H2O = 5-formyl-5,6,7,8-tetrahydromethanopterin
   note: natural substrates
   ids: KEGG R03464; MetaCyc 3.5.4.27-RXN; BRENDA BR26119
- formylmethanofuran-tetrahydromethanopterin N-formyltransferase (EC 2.3.1.101): formylmethanofuran + 5,6,7,8-tetrahydromethanopterin = methanofuran + 5-formyl-5,6,7,8-tetrahydromethanopterin
   note: natural substrates
   ids: KEGG R03390; MetaCyc 2.3.1.101-RXN; BRENDA BR43965
- methoxylated aromatic compound—corrinoid protein Co-methyltransferase (EC 2.1.1.382): a methoxylated aromatic compound + a [Co(I) methoxylated-aromatic-compound-specific corrinoid protein] = a [methyl-Co(III) methoxylated-aromatic-compound-specific corrinoid protein] + a phenol
   note: natural substrates, protein
   ids: MetaCyc RXN-22559; BRENDA BR53463
- [methyl-Co(III) methoxylated-aromatic-compound-specific corrinoid protein]—tetrahydromethanopterin methyltransferase (EC 2.1.1.384): a [methyl-Co(III) methoxylated-aromatic-compound-specific corrinoid protein] + tetrahydromethanopterin = N5-methyltetrahydromethanopterin + a [Co(I) methoxylated-aromatic-compound-specific corrinoid protein]
   note: natural substrates, protein
   ids: MetaCyc RXN-22560; BRENDA BR53464
-  (EC 2.3.3.M4): tetrahydromethanopterin + acetyl-CoA + H2O + oxidized ferredoxin [iron-sulfur] cluster = N5-methyltetrahydromethanopterin + CO2 + coenzyme A + reduced ferredoxin [iron-sulfur] cluster + H+
   note: natural substrates, generic, protein
   ids: MetaCyc RXN-22566
- acetate-CoA ligase (EC 6.2.1.1) [Homo sapiens ACSS1, ACSS2, ACSS3, DIP2A; Mus musculus Acss1, Acss2, Acss3, Dip2a; Saccharomyces cerevisiae S288C ACS1, ACS2; Escherichia coli K-12 acs; Arabidopsis thaliana ACS, AAE7; Bacillus subtilis subsp. subtilis str. 168 acsA]; acetate-CoA ligase (ADP-forming) (EC 6.2.1.13); carboxylic acid-CoA ligase (NDP-forming) (EC 6.2.1.B11): ATP + acetate + CoA = ADP + phosphate + acetyl-CoA
   note: natural substrates
   ids: KEGG R00229; MetaCyc ACETATE--COA-LIGASE-ADP-FORMING-RXN; SABIO-RK 180; BRENDA BR64
Gene names in square brackets are Swiss-Prot proteins with that EC number.

Pathway: methoxylated aromatic compound degradation II (MetaCyc pathway; reactions matched in BKMS-react)